Lipopolysaccharide Biosynthesis Recycling in Escherichia coli O157:H7 str. Sakai
Subsystem of iECs_1301, a genome-scale metabolic model of Escherichia coli O157:H7 str. Sakai. It holds 2 reactions and 6 genes.

1. Phosphoethanolamine lipid IVa transport via vector periplasm to extracellular (ENLIPIDAt1ex)
   Periplasmic lipid A binding protein + 1' Phosphoethanolamin lipidIVa → 1' Phosphoethanolamin lipidIVa  (periplasm)
   Genes: (ECs4080 and ECs5238 and ECs5239) or (ECs4080 and ECs5238 and ECs5239 and ECs4078)

2. Phosphoethanolamine lipid IVa transport via vector periplasm to extracellular (ENLIPIDAt2ex)
   1' Phosphoethanolamin lipidIVa [periplasm] → Periplasmic lipid A binding protein [periplasm] + 1' Phosphoethanolamin lipidIVa [extracellular space]
   Genes: ECs0059 and ECs0679